# L-glutamate:ammonia ligase (ADP-forming)
KEGG reaction R00253

Equation
ATP + L-Glutamate + Ammonia <=> ADP + Orthophosphate + L-Glutamine

Compounds
ATP (C00002, C10H16N5O13P3)
ADP (C00008, C10H15N5O10P2)
Orthophosphate (C00009, H3PO4)
Ammonia (C00014, NH3)
L-Glutamate (C00025, C5H9NO4)
L-Glutamine (C00064, C5H10N2O3)

Substrate-product pairs
ATP / ADP (RC00002)
L-Glutamate / L-Glutamine (RC00010)
Ammonia / L-Glutamine (RC02798)

Pathways
Arginine biosynthesis (map00220)
Alanine, aspartate and glutamate metabolism (map00250)
Glyoxylate and dicarboxylate metabolism (map00630)
Nitrogen metabolism (map00910)
Metabolic pathways (map01100)
Biosynthesis of secondary metabolites (map01110)
Microbial metabolism in diverse environments (map01120)
Biosynthesis of amino acids (map01230)

Modules
Ornithine-ammonia cycle (M00978)

Enzymes
glutamine synthetase (EC 6.3.1.2)

Orthologs
glutamine synthetase (glnA, GLUL, K01915): human GLUL; budding yeast GLN1; Arabidopsis GLN1;5, GSR2, GLN1.3, GLN1;4, GS2, GSR_1; E. coli glnA

Cross-references
RHEA: 16172
